# OVAL (ovalbumin (SERPINB14))

Organism: Gallus gallus
Source: PhosphoSitePlus regulatory sites

Modified sites with a known effect (1):
- S345 phosphorylation: AGREVVGsAEAGVDA | domain Serpin | function: protein stabilization | PMID 23316083

UniProt: P01012
